Pathway: lipopolysaccharide metabolism
Organism: Salmonella paratyphi B (strain ATCC BAA-1250 / SPB7)

Class: Bacterial outer membrane biogenesis

Member: Lipopolysaccharide core heptose(II)-phosphate phosphatase, gene ais (SPAB_00686), UniProt A9N5B6, EC 3.1.3.-
  Location: Periplasm
  Function: Catalyzes the dephosphorylation of heptose(II) of the outer membrane lipopolysaccharide core.
  Evidence for the pathway: by sequence model
